Relations of Homo sapiens FAM215A in Comparative Toxicogenomics Database, through Pathway Commons
This database curates links between chemicals and genes. Its gene-to-gene pairs are inferred by rule, often only because both genes are linked to the same chemical, so the cited papers may not show a direct effect.

FAM215A is affected by CGP 52608 [PMID 28238834]; Resveratrol [PMID 23557933]; butanal [PMID 26079696]; paracetamol [PMID 22230336]; pentanal [PMID 26079696]; valproic acid [PMID 29154799].
FAM215A is in a complex with RORA.